MNXR151344: Ferrichrome exchange

Reaction: Ferrichrome (MNXM733434) [side 1] = Ferrichrome (MNXM733434) [side 2]
Mass and charge balanced. Transport between compartments.

The same reaction in each source database:
- BiGG EX_fecrm_e (Ferrichrome exchange): Ferrichrome [model boundary] = Ferrichrome [extracellular]
